Organism: Mus musculus
Specific function: Transcriptional coactivator of the p300/CBP-mediated transcription complex. Enhances SMAD-mediated transcription by strengthening the functional link between the DNA-binding SMAD transcription factors and the p300/CBP transcription coactivator complex. Stimulates estrogen-dependent transactivation activity mediated by estrogen receptors signaling; stabilizes the interaction of estrogen receptor ESR1 and histone acetyltransferase EP300. Positively regulates TGF-beta signaling through its association with the SMAD/p300/CBP-mediated transcriptional coactivator complex. Induces transcription from estrogen-responsive promoters and protection against cell death. Potentiates EGR2-mediated transcriptional activation activity from the ERBB2 promoter. Acts as an inhibitor of osteoblastic mineralization through a cAMP-dependent parathyroid hormone receptor signaling. May play a role in pigmentation of melanocytes. Associates with chromatin to the estrogen-responsive TGF-alpha promoter region in a estrogen-dependent manner.
Domains: CITED (PF04487)

## Associated metabolites
TGF-beta

## Gene Ontology
Biological process: brain development; regulation of apoptotic process; placenta development; response to lipopolysaccharide; positive regulation of gene expression; response to cytokine stimulus; response to cAMP; response to interleukin-6; apoptotic process; negative regulation of transcription, DNA-dependent; positive regulation of transcription, DNA-dependent; response to estrogen stimulus; pigmentation; response to insulin stimulus; response to interleukin-1; positive regulation of transcription from RNA polymerase II promoter; response to interferon-gamma; negative regulation of neuron apoptotic process; melanin biosynthetic process; transforming growth factor beta receptor signaling pathway; labyrinthine layer development; negative regulation of osteoblast differentiation; vasculogenesis; SMAD protein signal transduction; response to transforming growth factor beta; embryonic axis specification; melanocyte differentiation; negative regulation of mesenchymal to epithelial transition involved in metanephros morphogenesis; nucleocytoplasmic transport; response to interleukin-11; response to interleukin-2; response to interleukin-4; response to interleukin-9; response to parathyroid hormone; spongiotrophoblast layer development
Cellular component: cytosol; cytoplasm; nucleus; nucleoplasm
Molecular function: protein homodimerization activity; transcription coactivator activity; chromatin binding; protein C-terminus binding; co-SMAD binding; LBD domain binding

## References
PMID 15489334, PMID 10722728, PMID 8901575, PMID 11581164, PMID 14673158, PMID 17938205, PMID 18187554

Protein: Cbp/p300-interacting transactivator 1 (gene CITED1, UniProt P97769, HMDBP14507); also called Melanocyte-specific protein 1